MNXR204185: reaction in the MetaNetX namespace

Reaction: D-fructose 6-phosphate (MNXM1555902) = keto-D-fructose 6-phosphate (MNXM89629)
Mass and charge balanced.
Compounds:
- D-fructose 6-phosphate (MNXM1555902; hmdb:HMDB0304311), C6H11O9P, charge -2, SMILES O=C(CO)C(O)C(O)C(O)COP(=O)([O-])[O-]
- keto-D-fructose 6-phosphate (MNXM89629; chebi:57579), C6H11O9P, charge -2, SMILES O=C(CO)[C@@H](O)[C@H](O)[C@H](O)COP(=O)([O-])[O-]

The same reaction in each source database:
- VMH ALLULPE: Allulose 6-phosphate => D-Fructose 6-phosphate
